Organism: Rickettsia bellii

Sub-pathway: isocitrate from oxaloacetate
Step 1 of 2: Citrate synthase, gene gltA, UniProt Q59734, EC 2.3.3.16
  oxaloacetate + acetyl-CoA + H2O = citrate + CoA + H(+) [RHEA:16845]

Pathway: tricarboxylic acid cycle (carbohydrate metabolism) in Rickettsia bellii.
